RHEA:12184: (S,S)-butanediol dehydrogenase

Enzyme classification: EC 1.1.1.76, (S,S)-butanediol dehydrogenase
Equation: (S,S)-butane-2,3-diol + NAD(+) = (S)-acetoin + NADH + H(+)
Left side:
- (S,S)-butane-2,3-diol: CHEBI:16812; formula C4H10O2, charge 0; SMILES C[C@H](O)[C@H](C)O
- NAD(+) [NAD(1−)]: CHEBI:57540; formula C21H26N7O14P2, charge -1; SMILES NC(=O)c1ccc[n+]([C@@H]2O[C@H](COP(=O)([O-])OP(=O)([O-])OC[C@H]3O[C@@H](n4cnc5c(N)ncnc54)[C@H](O)[C@@H]3O)[C@@H](O)[C@H]2O)c1
Right side:
- (S)-acetoin: CHEBI:15687; formula C4H8O2, charge 0; SMILES CC(=O)[C@H](C)O
- NADH [NADH(2−)]: CHEBI:57945; formula C21H27N7O14P2, charge -2; SMILES NC(=O)C1=CN([C@@H]2O[C@H](COP(=O)([O-])OP(=O)([O-])OC[C@H]3O[C@@H](n4cnc5c(N)ncnc54)[C@H](O)[C@@H]3O)[C@@H](O)[C@H]2O)C=CC1
- H(+) [hydron]: CHEBI:15378; formula H, charge 1; SMILES [H+]
Reaction SMILES (left to right): C[C@H](O)[C@H](C)O.NC(=O)C1=CC=C[N+]([C@@H]2O[C@H](COP(=O)([O-])OP(=O)([O-])OC[C@H]3O[C@@H](N4C=NC5=C4N=CN=C5N)[C@H](O)[C@@H]3O)[C@@H](O)[C@H]2O)=C1>>CC(=O)[C@H](C)O.NC(=O)C1=CN([C@@H]2O[C@H](COP(=O)([O-])OP(=O)([O-])OC[C@H]3O[C@@H](N4C=NC5=C4N=CN=C5N)[C@H](O)[C@@H]3O)[C@@H](O)[C@H]2O)C=CC1.[H+]
Status: approved, chemically balanced.
Gene Ontology function: GO:0047512 (S,S)-butanediol dehydrogenase activity
Cross-references: KEGG R03707; MetaCyc SS-BUTANEDIOL-DEHYDROGENASE-RXN
Specific form of: a secondary alcohol + NAD(+) = a ketone + NADH + H(+) (RHEA:10740)

Enzymes curated in Swiss-Prot (2 proteins, 2 organisms):
- Corynebacterium glutamicum (Brevibacterium saccharolyticum): budC, L-2,3-butanediol dehydrogenase (Q9ZNN8; experimental; PMID:11577733)
- Serratia marcescens: budC, Meso-2,3-butanediol dehydrogenase (H9XP47; experimental; PMID:23666479)

Literature: PMID:23666479, PMID:2040298, PMID:13837186, PMID:11577733
